EC 2.5.1.69: lavandulyl diphosphate synthase

Other names: FDS-5
Class: Transferases (EC 2.-.-.-) > Transferring alkyl or aryl groups, other than methyl groups (EC 2.5.-.-) > Transferring alkyl or aryl groups, other than methyl groups (EC 2.5.1.-)
Reaction catalysed:
- 2 dimethylallyl diphosphate = (R)-lavandulyl diphosphate + diphosphate
Rhea reactions: 2 dimethylallyl diphosphate = (R)-lavandulyl diphosphate + diphosphate (RHEA:21676)
Comments:
- Lavandulyl diphosphate is a monoterpene with a non-head-to-tail linkage; it is unlike most monoterpenoids, which are derived from geranyl diphosphate and have isoprene units that are linked head-to-tail.
- When this enzyme is incubated with prenyl diphosphate and isopentenyl diphosphate, it also forms the regular monoterpene geranyl diphosphate.
- The enzyme from Artemisia tridentata (big sagebrush) forms both lavandulyl diphosphate and chrysanthemyl diphosphate (see EC 2.5.1.67) when prenyl diphosphate is the sole substrate.
Cofactors recorded on its proteins: Mg(2+) (1), Mn(2+) (1)

Swiss-Prot proteins (1 in 1 organisms):
- Artemisia spiciformis (Snowfield sagebrush) (Artemisia tridentata spiciformis): FDS-5 (Q7XYS8)
